EVI-1 overexpression to TGF-beta signaling pathway
KEGG network element N00107, Homo sapiens
Type: Variant

Definition
EVI1* -| SMAD3 == SMAD4

Steps
(1) EVI1* (MECOM*) inhibits SMAD3.
(2) SMAD3 forms a complex with SMAD4.

Variants
2122v1 (EVI1*)  EVI1 overexpression

Genes
MECOM; MDS1 and EVI1 complex locus (GeneID 2122)
SMAD3; SMAD family member 3 (GeneID 4088)
SMAD4; SMAD family member 4 (GeneID 4089)

Network maps
Chronic myeloid leukemia (nt06276)
TGFB signaling (cancer) (nt06218)

Pathways
Chronic myeloid leukemia (hsa05220)

Diseases
Chronic myeloid leukemia (H00004)

References
Mitani K. Molecular mechanisms of leukemogenesis by AML1/EVI-1. Oncogene 23:4263-9 (2004) doi:10.1038/sj.onc.1207777
Kurokawa M et al. The t(3;21) fusion product, AML1/Evi-1, interacts with Smad3 and blocks transforming growth factor-beta-mediated growth inhibition of myeloid cells. Blood 92:4003-12 (1998) PMID:9834202
Dong M and Blobe GC. Role of transforming growth factor-beta in hematologic malignancies. Blood 107:4589-96 (2006) doi:10.1182/blood-2005-10-4169
